A drug

Properties
  Formula: C17H12F3NO4S
  Exact mass: 383.0439
  Mol weight: 383.34

Efficacy
  Antineoplastic, Hypoxia-inducible factor-2 alpha inhibitor

Diseases
  von Hippel-Lindau disease-associated tumors
  Renal cell carcinoma

Targets
  HIF2A (EPAS1)

Pathways of the targets
  HIF-1 signaling pathway (hsa04066)
  Pathways in cancer (hsa05200)
  Renal cell carcinoma (hsa05211)

Networks
  HIF signaling (nt06542)

Metabolism
  Enzyme: UGT2B17, CYP2C19

Interactions
  CYP induction: CYP3A

Class
  Antineoplastic
  DG03327  Hypoxia-inducible factor-2 alpha inhibitor
  Metabolizing enzyme substrate
  DG01639  CYP2C19 substrate
  DG02924  UGT substrate
  DG03181  UGT2B17 substrate
  Metabolizing enzyme inducer
  DG02853  CYP3A/CYP3A4 inducer

Name of this drug: Belzutifan (JAN/USAN/INN)
KEGG drug D11954
Also called: Welireg (TN)

Classification
  Anatomical Therapeutic Chemical (ATC) classification > L ANTINEOPLASTIC AND IMMUNOMODULATING AGENTS > L01 ANTINEOPLASTIC AGENTS > L01X OTHER ANTINEOPLASTIC AGENTS > L01XX Other antineoplastic agents > L01XX74 Belzutifan
  USP drug classification > Genetic, Enzyme, or Protein Disorder: Replacement, Modifiers, Treatment > Belzutifan
  Therapeutic category of drugs in Japan > 4  Agents affecting cellular function > 42  Antineoplastics > 429  Miscellaneous > 4291  Other Antitumors
  Drug groups > Antineoplastic > DG03327  Hypoxia-inducible factor-2 alpha inhibitor
  Drug groups > Metabolizing enzyme substrate > DG01639  CYP2C19 substrate
  Drug groups > Metabolizing enzyme substrate > DG02924  UGT substrate > DG03181  UGT2B17 substrate
  Drug groups > Metabolizing enzyme inducer > DG02853  CYP3A/CYP3A4 inducer
  Target-based classification of drugs > Not elsewhere classified > Genetic information processing > Transcription factor > HIF2A (EPAS1)
  New drug approvals in the USA [br08319.html] > New molecular entities and new therapeutic biological products
  New drug approvals in Europe [br08329.html] > European public assessment reports (EPAR) authorised medicine
  New drug approvals in Japan [br08318.html] > Drugs with new active ingredients
  New drug approvals in the USA, Europe and Japan [br08328.html] > Approval dates by FDA, EMA and PMDA
  Drug metabolizing enzymes and transporters [br08309.html] > Drug metabolizing enzymes
  Pharmacogenomic biomarkers [br08341.html] > Polymorphisms and mutations affecting drug response

Comment
  Therapeutic category: 4291
  ATC code: L01XX74
  Product: D11954<JP/US>

Cross-references
  CAS: 1672668-24-4
  PubChem: 497620367
  PDB-CCD: 72Q[PDBj]
